MNXR94766: 2-Acyl-sn-glycero-3-phosphoglycerol (n-C14:1) transporter via facilitated diffusion (periplasm)

Reaction: 2-Acyl-sn-glycero-3-phosphoglycerol (n-C14:1) (MNXM3452) [side 1] = 2-Acyl-sn-glycero-3-phosphoglycerol (n-C14:1) (MNXM3452) [side 2]
Mass and charge balanced. Transport between compartments.

The same reaction in each source database:
- BiGG 2AGPG141tipp (2-Acyl-sn-glycero-3-phosphoglycerol (n-C14:1) transporter via facilitated diffusion (periplasm)): 2-Acyl-sn-glycero-3-phosphoglycerol (n-C14:1) [cytosol] = 2-Acyl-sn-glycero-3-phosphoglycerol (n-C14:1) [periplasm]
